Pathway figure: Zingiber officinale var. rubrum: Red Ginger’s Medicinal Uses
Paper: Zingiber officinale var. rubrum: Red Ginger’s Medicinal Uses. Shiming Zhang, et al. Molecules. 2022 Feb;27(3):775. PMC8840670, F2

Caption: Biosynthetic scheme of ginger pungent compounds [,]. The enzymes involved in the biosynthetic pathway to gingerols in ginger are as follows: PAL = Phenylalanine ammonialyase; C4H = cinnamate 4-hydroxylase; 4CL = 4-coumarate: CoA ligase; CST = p-coumaroyl shikimate transferase; CS3H = p-coumaroyl 5-O-shikimate 3-hydroxylase; OMT = O-methyltransferase; CCOMT = caffeoyl-CoA O-methyltransferase.
